EC 5.6.1.8: myosin ATPase (BRENDA) (part 2 of 3)
Reaction: ATP + H2O + myosin bound to actin filament at position n = ADP + phosphate + myosin bound to actin filament at position n+1

Kobayashi, T.; Saeki, Y.; Chaen, S.; Shirakawa, I.; Sugi, H. Effect of deuterium oxide on contraction characteristics and ATPase activity in glycerinated single rabbit skeletal muscle fibers (2004), Biochim. Biophys. Acta, 1659, 46-51.
Organisms: Oryctolagus cuniculus
Inhibitors (-): D2O (about 50% inhibition of enzyme, increase in maximum isometric force P0 by about 20%)
Source tissue: muscle (glycerinated single skeletal muscle fiber)

Amitani, I.; Sakamoto, T.; Ando, T. Link between the enzymatic kinetics and mechanical behavior in an actomyosin motor (2001), Biophys. J., 80, 379-397.
Organisms: Oryctolagus cuniculus
Reaction and mechanism: ATP + H2O + myosin bound to actin filament at position n = ADP + phosphate + myosin bound to actin filament at position n+1 (kinetics and mechanical behaviour)
Substrates and products: ATP + H2O + actin -> ADP + phosphate + actin; CTP + H2O + actin -> CDP + phosphate + actin; gTP + H2O + actin -> GDP + phosphate + actin; ITP + H2O + actin -> IDP + phosphate + actin; TTP + H2O + actin -> TDP + phosphate + actin; UTP + H2O + actin -> UDP + phosphate + actin
Metals and ions: Mg2+ (activates); Mn2+ (activates); Ni2+ (activates); Sr2+ (activates)
Activators (+): actin
KM: 0.00000027 mM for actin (pH 7.6, 25°C, cosubstrate GTP); 0.000008 mM for actin (pH 7.6, 25°C, cosubstrate ITP); 0.0000096 mM for actin (pH 7.6, 25°C, presence of Sr2+ at 2 mM); 0.000012 mM for actin (pH 7.6, 25°C, cosubstrate TTP); 0.000017 mM for actin (pH 7.6, 25°C, presence of Ni2+ at 2 mM); 0.000022 mM for actin (pH 7.6, 25°C, presence of Mn2+ at 2 mM); 0.000028 mM for actin (pH 7.6, 25°C, cosubstrate CTP); 0.000029 mM for actin (pH 7.6, 25°C, cosubstrate ATP); 0.000029 mM for actin (pH 7.6, 25°C, presence of Mg2+ at 2 mM); 0.00007 mM for actin (pH 7.6, 25°C, cosubstrate UTP); 0.0009 mM for ATP (pH 7.6, 25°C); 0.11 mM for CTP (pH 7.6, 25°C); 0.2 mM for UTP (pH 7.6, 25°C); 0.25 mM for TTP (pH 7.6, 25°C); 0.5 mM for GTP (pH 7.6, 25°C); 1 mM for ITP (pH 7.6, 25°C)

Moreira, C.M.; Oliveira, E.M.; Bonan, C.D.; Sarkis, J.J.; Vassallo, D.V. Effects of mercury on myosin ATPase in the ventricular myocardium of the rat (2003), Comp. Biochem. Physiol. C, 135C, 269-275.
Organisms: Rattus norvegicus
Inhibitors (-): HgCl2 (uncompetitive, 50 nM, 15% inhibition, 400 nM, 80% inhibition, DTT or glutathione protect, full activity is restored by 500 nM DTT or glutathione)
Ki: 0.0002 mM for HgCl2 (pH 7.0, 30°C)
Source tissue: heart (left ventricular myocardium)

Shih, W.M.; Spudich, J.A. The myosin relay helix to converter interface remains intact throughout the actomyosin ATPase cycle (2001), J. Biol. Chem., 276, 19491-19494.
Organisms: Dictyostelium discoideum
Variants: I499C (plus cysteine-light mutations C49S, C312Y, C470I, C599L, C678Y, rescues growth of cells in suspension similarly to wild type, minimal implications on actin binding, ATP-induced actin release, actin-activated ATPase activity); I499C/R738C (plus cysteine-light mutations C49S, C312Y, C470I, C599L, C678Y, rescues growth of cells in suspension similarly to wild type, even after disulfide-induced crosslinking of mutated residues just minimal implications on actin binding, ATP-induced actin release, actin-activated ATPase activity); enzyme deletion mutant, no growth of cells in suspension; R738C (plus cysteine-light mutations C49S, C312Y, C470I, C599L, C678Y, rescues growth of cells in suspension similarly to wild type, minimal implications on actin binding, ATP-induced actin release, actin-activated ATPase activity)

Wang, F.; Kovacs, M.; Hu, A.; Limouze, J.; Harvey, E.V.; Sellers, J.R. Kinetic mechanism of non-muscle myosin IIB: Functional adaptations for tension generation and maintenance (2003), J. Biol. Chem., 278, 27439-27448.
Organisms: Homo sapiens
Protein: non-muscle myosin IIb, recombinant protein expressed in baculovirus expression system
Reaction and mechanism: ATP + H2O + myosin bound to actin filament at position n = ADP + phosphate + myosin bound to actin filament at position n+1 (kinetics)
Substrates and products: ATP + H2O + myosin bound to actin filament at position n -> ADP + phosphate + myosin bound to actin filament at position n+1
KM: 0.059 mM for ATP (pH 7.0, 25°C)
kcat: 0.13 s-1 for ATP (pH 7.0, 25°C)
Names used: NMIIB

Lowe, D.A.; Husom, A.D.; Ferrington, D.A.; Thompson, L.V. Myofibrillar myosin ATPase activity in hindlimb muscles from young and aged rats (2004), Mech. Ageing Dev., 125, 619-627.
Organisms: Rattus norvegicus
Protein: 8-12 months and 32-38 months old
KM: Ca2+-activitated enzyme of soleus and plantaris is not affected by age, but enzyme activity is 16% lower in semimambraneous myofibrils from aged animals
Source tissue: muscle (permeabilized fibers of soleus, plantaris, and semimembraneous muscle)
Application: medicine (Ca2+-activated myosin ATPase activity is reduced with age in semimembraneous muscle, one mechanism that contributes to age-related slowing of contraction in that muscle)

Okafor, C.; Liao, R.; Perreault-Micale, C.; Li, X.; Ito, T.; Stepanek, A.; Doye, A.; de Tombe, P.; Gwathmey, J.K. Mg-ATPase and Ca+ activated myosin AtPase activity in ventricular myofibrils from non-failing and diseased human hearts--effects of calcium sensitizing agents MCI-154, DPI 201-106, and caffeine (2003), Mol. Cell. Biochem., 245, 77-89.
Organisms: Homo sapiens
Protein: non-failing, idiopathic and ischemic cardiomyopathic individuals
Activators (+): Caffeine (increase in enzyme activity by 4% for non-failing, 11% for idiopathic and 10% ischemic cardiomyopathic hearts); DPI201-206 (increase in enzyme activity by less than 5% for all preparations); MCI-154 (increase in enzyme activity by 11% for non-failing, 19% for idiopathic and 24% ischemic cardiomyopathic hearts)
Source tissue: heart (left ventricular myofibril)
Application: medicine (decrease of enzyme activity in hearts of idiopathic and ischemic cardiomyopathic individuals, MCI-154 and caffeine increased enzyme activity)

Alahyan, M.; Webb, M.R.; Marston, S.B.; El-Mezgueldi, M. The mechanism of smooth muscle caldesmon-tropomyosin inhibition of the elementary steps of the actomyosin ATPase (2006), J. Biol. Chem., 281, 19433-19448.
Organisms: Oryctolagus cuniculus
Inhibitors (-): caldesmon (the mechanism of smooth muscle caldesmon-tropomyosin inhibition of the elementary steps of the actomyosin ATPase. At a physiological ratio of caldesmon to actin (1 caldesmon/7 actin monomers) actomyosin ATPase is inhibited by about 75%)
Source tissue: skeletal muscle
Names used: actomyosin ATPase

Prochniewicz, E.; Thomas, D.D.; Thompson, L.V. Age-related decline in actomyosin function (2005), J. Gerontol., A, 425-431.
Organisms: Rattus norvegicus
Protein: Fisher 344 male and female
Inhibitors (-): myosin (aging results in chemical changes in myosin (probably oxidation of cysteines) that have inhibitory effects on the actin-activated myosin ATPase)
Source tissue: muscle
Names used: actomyosin ATPase

Burton, K.; White, H.; Sleep, J. Kinetics of muscle contraction and actomyosin NTP hydrolysis from rabbit using a series of metal-nucleotide substrates (2005), J. Physiol., 563, 689-711.
Organisms: Oryctolagus cuniculus
Natural substrates and products: kinetics of muscle contraction and actomyosin NTP hydrolysis from rabbit using a series of metal-nucleotide substrates. The results are consistent with a dual rate-limitation model in which the rate of force recovery is limited by both NTP cleavage and phosphate release, with their relative contributions and apparent rate constants influenced by an intervening rapid force-generating transition
Source tissue: psoas (fibre)

Borlak, J.; Zwadlo, C. The myosin ATPase inhibitor 2,3-butanedione monoxime dictates transcriptional activation of ion channels and Ca(2+)-handling proteins (2004), Mol. Pharmacol., 66, 708-717.
Organisms: Rattus norvegicus
Inhibitors (-): 2,3-butanedione monoxime reversible

Paul Ehrlich, H.; Sun, B.; Kainth, K.S.; Kromah, F. Elucidating the mechanism of wound contraction: rapid versus sustained myosin ATPase activity in attached-delayed-released compared with free-floating fibroblast-populated collagen lattices (2006), Wound Repair Regen., 14, 625-632.
Organisms: Homo sapiens
Natural substrates and products: contraction of free-floating-fibroblast-populated collagen lattice through elongated fibroblasts and rapid myosin ATPase, requiring tyrosine phosphorylation. The mechanism for attached-delayed-released-fibroblast-populated collagen lattice contraction is through cell contraction by sustained myosin ATPase, involving tyrosine dephosphorylation
Source tissue: fibroblast (dermal)

Zhong, S.; Thompson, L.V. The roles of myosin ATPase activity and myosin light chain relative content in the slowing of type IIB fibers with hindlimb unweighting in rats (2007), Am. J. Physiol., 293, C723-C728.
Organisms: Rattus norvegicus
Natural substrates and products: ATP + H2O + myosin bound to actin filament at position n => ADP + phosphate + myosin bound to actin filament at position n+1
Specific activity: 0.08 µmol/min/mg (activity value of the semimembranous muscles from rats that are hindlimb unloaded for 4 wk, resting); 0.09 µmol/min/mg (activity value of the semimembranous muscles from rats that are cage control, resting); 0.11 µmol/min/mg (activity value of the semimembranous muscles from rats that are hindlimb unloaded for 2 wk, resting); 0.11 µmol/min/mg (activity value of the semimembranous muscles from rats that are hindlimb unloaded for 3 wk, resting); 0.11 µmol/min/mg (semimembranous muscles, resting); 0.13 µmol/min/mg (soleus muscles, resting); 0.3 µmol/min/mg (soleus muscles, Ca2+-activated); 0.65 µmol/min/mg (semimembranous muscles, Ca2+-activated); 0.66 µmol/min/mg (activity value of the semimembranous muscles from rats that are cage control, Ca2+-activated); 0.67 µmol/min/mg (activity value of the semimembranous muscles from rats that are hindlimb unloaded for 2 wk, Ca2+-activated); 0.67 µmol/min/mg (activity value of the semimembranous muscles from rats that are hindlimb unloaded for 3 wk, Ca2+-activated); 0.78 µmol/min/mg (activity value of the semimembranous muscles from rats that are hindlimb unloaded for 4 wk, Ca2+-activated)
Source tissue: muscle fibre
pH optimum: 7 (ATPase activity assay)
Temperature optimum: 25 °C (ATPase activity assay)
Names used: myosin ATPase

Kulikova, N.; Pronina, O.E.; Dabrowska, R.; Borovikov, Y.S. Caldesmon restricts the movement of both C- and N-termini of tropomyosin on F-actin in ghost fibers during the actomyosin ATPase cycle (2006), Biochem. Biophys. Res. Commun., 345, 280-286.
Organisms: Oryctolagus cuniculus
Natural substrates and products: ATP + H2O + myosin bound to actin filament at position n => ADP + phosphate + myosin bound to actin filament at position n+1
Inhibitors (-): caldesmon (caldesmon molecules are located along the thin filament and inhibit in vitro the actomyosin ATPase activity); tropomyosin (tropomyosin together with troponin inhibits the actomyosin ATPase activity in vitro); Troponin (troponin together with tropomyosin inhibits the actomyosin ATPase activity in vitro)
Names used: actomyosin ATPase; myosin ATPase

Tiago, T.; Simao, S.; Aureliano, M.; Martin-Romero, F.J.; Gutierrez-Merino, C. Inhibition of skeletal muscle S1-myosin ATPase by peroxynitrite (2006), Biochemistry, 45, 3794-3804.
Organisms: Oryctolagus cuniculus
Natural substrates and products: ATP + H2O + myosin bound to actin filament at position n => ADP + phosphate + myosin bound to actin filament at position n+1
Metals and ions: Mg2+
Activators (+): F-actin
Inhibitors (-): 3-morpholinosydnonimine; peroxynitrite
Source tissue: skeletal muscle
pH optimum: 7 (activity assay)
Temperature optimum: 25 °C (activity assay)
Names used: S1-myosin ATPase

Lieto-Trivedi, A.; Dash, S.; Coluccio, L.M. Myosin surface loop 4 modulates inhibition of actomyosin 1b ATPase activity by tropomyosin (2007), Biochemistry, 46, 2779-2786.
Organisms: Mammalia
Natural substrates and products: ATP + H2O + myosin bound to actin filament at position n => ADP + phosphate + myosin bound to actin filament at position n+1
Metals and ions: Mg2+
Activators (+): actin
Inhibitors (-): tropomyosin
KM: 0.008 mM for ATP (Myo1b1IQ-GAGEGA, pCa 8.9); 0.009 mM for ATP (Myo1b1IQ-GAGEGA, pCa 4.6 with tropomyosin-2); 0.009 mM for ATP (Myo1b1IQ-NGLD, pCa 4.6); 0.009 mM for ATP (Myo1b1IQ-WT, pCa 4.6); 0.009 mM for ATP (Myo1b1IQ-WT, pCa 8.9); 0.01 mM for ATP (Myo1b1IQ-GAGEGA, pCa 4.6); 0.011 mM for ATP (Myo1b1IQ-NGLD, pCa 8.9); 0.011 mM for ATP (Myo1b1IQ-WT, pCa 4.6 with tropomyosin-2); 0.013 mM for ATP (Myo1b1IQ-NGLD, pCa 4.6 with tropomyosin-2)
Variants: Myo1b-GAGEGA (Myo1b in which wild-type loop 4 is replaced with loop 4 of Dictyostelium myosin II, GAGEGA); Myo1b-NGLD (Myo1b in which wild-type loop 4 is truncated to NGLD); Myo1b1IQ-GAGEGA (Myo1b1IQ in which wild-type loop 4 is replaced with loop 4 of Dictyostelium myosin II, GAGEGA); Myo1b1IQ-NGLD (Myo1b1IQ in which wild-type loop 4 is truncated to NGLD); Myo1b1IQ-WT (wild-type Myo1b truncated after the first IQ domain at amino acid 728 containing the wild-type loop 4 sequence, RMNGLDES)
pH optimum: 7.5 (activity assay)
Temperature optimum: 37 °C (activity assay)
Cloning: for expression in insect amd mammalian cells
Names used: actin activated myosin ATPase; actomyosin 1b ATPase

Borovikov, Y.S.; Kulikova, N.; Pronina, O.E.; Khaimina, S.S.; Wrzosek, A.; Dabrowska, R. Caldesmon freezes the structure of actin filaments during the actomyosin ATPase cycle (2006), Biochim. Biophys. Acta, 1764, 1054-1062.
Organisms: Oryctolagus cuniculus
Natural substrates and products: ATP + H2O + myosin bound to actin filament at position n => ADP + phosphate + myosin bound to actin filament at position n+1
Inhibitors (-): caldesmon
Source tissue: muscle fibre
Names used: actomyosin ATPase

Tiago, T.; Martel, P.; Gutierrez-Merino, C.; Aureliano, M. Binding modes of decavanadate to myosin and inhibition of the actomyosin ATPase activity (2007), Biochim. Biophys. Acta, 1774, 474-480.
Organisms: Dictyostelium discoideum
Natural substrates and products: ATP + H2O + myosin bound to actin filament at position n => ADP + phosphate + myosin bound to actin filament at position n+1
Inhibitors (-): decavanadate; vanadate
Ki: 0.00027 mM for decavanadate (ATPase activity of the actomyosin complex)
Names used: actin-stimulated myosin ATPase; actomyosin ATPase; myosin ATPase

Padilha, A.S.; Moreira, C.M.; Meira, E.F.; Siman, F.D.; Stefanon, I.; Vassallo, D.V. Chronic ouabain treatment enhances cardiac myosin ATPase activity in rats (2008), Clin. Exp. Pharmacol. Physiol., 35, 801-806.
Organisms: Rattus norvegicus
Protein: Wistar rat
Natural substrates and products: ATP + H2O + myosin bound to actin filament at position n => ADP + phosphate + myosin bound to actin filament at position n+1
Activators (+): Ouabain
Specific activity: 0.5 µmol/min/mg (control); 0.5 µmol/min/mg (rats treated with ouabain for 3 days); 0.517 µmol/min/mg (rats treated with ouabain for 7 days); 0.638 µmol/min/mg (rats treated with ouabain for 30 days); 0.707 µmol/min/mg (rats treated with ouabain for 15 days)
Source tissue: heart ventricle
pH optimum: 7 (myosin ATPase activity assay)
Temperature optimum: 30 °C (myosin ATPase activity assay)
Purification: prepared from heart tissue samples
Names used: myosin ATPase

Haagensen, L.; Jensen, D.H.; Gesser, H. Dependence of myosin-ATPase on structure bound creatine kinase in cardiac myfibrils from rainbow trout and freshwater turtle (2008), Comp. Biochem. Physiol. A, 150, 404-409.
Organisms: Oncorhynchus mykiss, Trachemys scripta
Natural substrates and products: ATP + H2O + myosin bound to actin filament at position n => ADP + phosphate + myosin bound to actin filament at position n+1 [Oncorhynchus mykiss, Trachemys scripta]
Activators (+): Ca2+ [Oncorhynchus mykiss, Trachemys scripta]
Specific activity: 0.0007 µmol/min/mg [Trachemys scripta]; 0.0024 µmol/min/mg [Oncorhynchus mykiss]
Source tissue: heart ventricle (cardiac ventricular myofibrils) [Oncorhynchus mykiss, Trachemys scripta]
pH optimum: 7.3 (myofibril ATPase activity assay) [Oncorhynchus mykiss, Trachemys scripta]
Purification: myofibrils are isolated from heart tissue [Oncorhynchus mykiss, Trachemys scripta]
Names used: myofibril ATPase [Oncorhynchus mykiss, Trachemys scripta]; myosin-ATPase [Oncorhynchus mykiss, Trachemys scripta]

Onishi, H.; Mikhailenko, S.V.; Morales, M.F. Toward understanding actin activation of myosin ATPase: the role of myosin surface loops (2006), Proc. Natl. Acad. Sci. USA, 103, 6136-6141.
Organisms: Gallus gallus
Natural substrates and products: ATP + H2O + myosin bound to actin filament at position n => ADP + phosphate + myosin bound to actin filament at position n+1
Activators (+): actin
Source tissue: gizzard
Variants: D412A (mutation in loop3, cardiomyopathy loop, involved in actin binding); F547A (mutation in loop 1, a hydrophobic triplet of residues, involved in actin binding); I407A (mutation in loop3, cardiomyopathy loop, involved in actin binding); K652A (mutation in loop 2, involved in actin binding); K652A/K653A (double mutation in loop 2, involved in actin binding); K653A (mutation in loop 2, involved in actin binding); P548A (mutation in loop 1, a hydrophobic triplet of residues, involved in actin binding); V409A (mutation in loop3, cardiomyopathy loop, involved in actin binding); V413A (mutation in loop3, cardiomyopathy loop, involved in actin binding); V414A (mutation in loop3, cardiomyopathy loop, involved in actin binding); W546A (mutation in loop 1, a hydrophobic triplet of residues, involved in actin binding)
pH optimum: 7.5 (ATPase assay)
Temperature optimum: 25 °C (ATPase assay)
Names used: actomyosin; myosin ATPase

Blair, D.R.; Funai, K.; Schweitzer, G.G.; Cartee, G.D. A myosin II ATPase inhibitor reduces force production, glucose transport, and phosphorylation of AMPK and TBC1D1 in electrically stimulated rat skeletal muscle (2009), Am. J. Physiol. Endocrinol. Metab., 296, E993-E1002.
Organisms: Rattus norvegicus
Substrates and products: ATP + H2O + myosin bound to actin filament at position n -> ADP + phosphate + myosin bound to actin filament at position n+1
Inhibitors (-): N-benzyl-p-toluenesulfonamide (reduces force in muscle contraction by 84% and prevents consumption of ATP during electrically stimulated contractions)
Source tissue: epitrochlearis muscle
Names used: myosin II ATPase

Vassallo, D.V.; Lebarch, E.C.; Moreira, C.M.; Wiggers, G.A.; Stefanon, I. Lead reduces tension development and the myosin ATPase activity of the rat right ventricular myocardium (2008), Braz. J. Med. Biol. Res., 41, 789-795.
Organisms: Rattus norvegicus
Substrates and products: ATP + H2O + myosin bound to actin filament at position n -> ADP + phosphate + myosin bound to actin filament at position n+1
Inhibitors (-): Pb(CH3COO)2 (100 micromol lead acetate reduces myosin Ca2+ ATPase activity by 25%)
Source tissue: right ventricle
Names used: myosin ATPase

Kronert, W.A.; Dambacher, C.M.; Knowles, A.F.; Swank, D.M.; Bernstein, S.I. Alternative relay domains of Drosophila melanogaster myosin differentially affect ATPase activity, in vitro motility, myofibril structure and muscle function (2008), J. Mol. Biol., 379, 443-456.
Organisms: Drosophila melanogaster
Substrates and products: ATP + H2O + myosin bound to actin filament at position n -> ADP + phosphate + myosin bound to actin filament at position n+1
KM: 0.00028 mM for actin
kcat: 0.2 s-1 for ATP (basal MgATPase activity); 1.83 s-1 for ATP (Vmax of actin-activated ATPase activity); 6.95 s-1 for ATP (basal CaATPase activity)
Source tissue: flight muscle
Names used: myosin ATPase

Saber, W.; Begin, K.J.; Warshaw, D.M.; VanBuren, P. Cardiac myosin binding protein-C modulates actomyosin binding and kinetics in the in vitro motility assay (2008), J. Mol. Cell. Cardiol., 44, 1053-1061.
Organisms: Gallus gallus
Substrates and products: ATP + H2O + myosin bound to actin filament at position n -> ADP + phosphate + myosin bound to actin filament at position n+1
Inhibitors (-): cardiac myosin binding protein-C (reduces actin filament velocity in concentration-dependent manner: 200 nM cMYBP-C to around 25%, 400 nM cMYBP-C to almost 0%); not inhibited by 20-100 mM KCl or 0-30 mM PO4 3-
Source tissue: pectoral muscle
Names used: myosin ATPase

Joubert, F.; Wilding, J.R.; Fortin, D.; Domergue-Dupont, V.; Novotova, M.; Ventura-Clapier, R.; Veksler, V. Local energetic regulation of sarcoplasmic and myosin ATPase is differently impaired in rats with heart failure (2008), J. Physiol., 586, 5181-5192.
Organisms: Rattus norvegicus
Source tissue: heart (fibres from papillary muscle)
Names used: actomyosin-ATPase; myosin ATPase

Anderson, T.W.; Vaughan, A.N.; Cramer, L.P. Retrograde flow and myosin II activity within the leading cell edge deliver F-actin to the lamella to seed the formation of graded polarity actomyosin II filament bundles in migrating fibroblasts (2008), Mol. Biol. Cell, 19, 5006-5018.
Organisms: Gallus gallus
Natural substrates and products: ATP + H2O + myosin bound to actin filament at position n -> ADP + phosphate + myosin bound to actin filament at position n+1 (Delivering of F-actin to the lamella of migrating fibroblasts)
Inhibitors (-): blebbistatin (100 micromol reduces appearance of new graded polarity (actomyosin) bundles within the lamella 10-fold)
Localisation: cell membrane (cell edge)
Source tissue: fibroblast (prepared from embryonal chicken hearts)
Names used: myosin II ATPase

Katayama, T.; Watanabe, M.; Tanaka, H.; Hino, M.; Miyakawa, T.; Ohki, T.; Ye, L.; Xie, C.; Yoshiyama, S.; Nakamura, A.; Ishikawa, R.; Tanokura, M.; Oiwa, K.; Kohama, K. Stimulatory effects of arachidonic acid on myosin ATPase activity and contraction of smooth muscle via myosin motor domain (2010), Am. J. Physiol. Heart Circ. Physiol., 298, H505-H514.
Organisms: Gallus gallus
Substrates and products: ATP + H2O + myosin bound to actin filament at position n -> ADP + phosphate + myosin bound to actin filament at position n+1; CTP + H2O + myosin bound to actin filament at position n -> CDP + phosphate + myosin bound to actin filament at position n+1
Activators (+): arachidonic acid (0.0503 mM half-maximal effective concentration, 0.0263 mM half-maximal effective concentration in the presence of actin)
kcat: 0.00892 s-1 for ATP (unphosphorylated myosin, pH 7.5, 25°C); 0.0462 s-1 for ATP (actin-activated, unphosphorylated myosin, pH 7.5, 25°C); 0.0678 s-1 for ATP (phosphorylated myosin, pH 7.5, 25°C); 0.259 s-1 for ATP (actin-activated, phosphorylated myosin, pH 7.5, 25°C)
Source tissue: gizzard smooth muscle
Cloning: His-tagged myosin head (Met1-Gln729) expressed in a baculovirus system
Purification: myosin with unphosphorylated regulatory light chain (20000 Da) from smooth muscle of gizzard; recombinant His-tagged myosin head: immobilized metal ion affinity chromatography (Ni2+)
Names used: myosin ATPase

Caremani, M.; Lehman, S.; Lombardi, V.; Linari, M. Orthovanadate and orthophosphate inhibit muscle force via two different pathways of the myosin ATPase cycle (2011), Biophys. J., 100, 665-674.
Organisms: Oryctolagus cuniculus
Inhibitors (-): VO43- (phosphate analog, binds in solution to myosin and inhibits its ATPase, forming a stable inactive myosin-ADP-VO43- complex (rate constant of ADP and orthovanadate dissociation about 0.00001 s-1))
Source tissue: skeletal muscle
Names used: myosin ATPase

Cooke, R. The role of the myosin ATPase activity in adaptive thermogenesis by skeletal muscle (2011), Biophys. Rev., 3, 33-45.
Organisms: Oryctolagus cuniculus
Inhibitors (-): a new state of myosin, the super relaxed state, with a very slow ATP turnover rate in skeletal muscle shows inhibition of the myosin ATPase activity caused by binding of the myosin head to the core of the thick filament in a structural motif identified by electron microscopy
Source tissue: skeletal muscle
Names used: myosin ATPase

Preller, M.; Chinthalapudi, K.; Martin, R.; Knolker, H.J.; Manstein, D.J. Inhibition of myosin ATPase activity by halogenated pseudilins: a structure-activity study (2011), J. Med. Chem., 54, 3675-3685.
Organisms: Dictyostelium discoideum
Protein: mhcA (P08799) (His-tagged motor domain construct comprising amino acids 1-761)
Substrates and products: ATP + H2O + myosin bound to actin filament at position n -> ADP + phosphate + myosin bound to actin filament at position n+1
Inhibitors (-): 2,3,4-tribromo-5-(3,5-dibromo-2-methoxyphenyl)-1H-pyrrole; 2,3,4-trichloro-5-(3,5-dichloro-2-methoxyphenyl)-1H-pyrrole; 2,4-dibromo-6-(3,4,5-tribromo-1-methyl-1H-pyrrol-2-yl)phenol; 2,4-dibromo-6-(3,4,5-tribromo-1H-pyrrol-2-yl)phenol; 2,4-dichloro-6-(3,4,5-tribromo-1H-pyrrol-2-yl)phenol; 2,4-dichloro-6-(3,4,5-trichloro-1H-pyrrol-2-yl)phenol; 2-(3,4,5-tribromo-1-methyl-1H-pyrrol-2-yl)phenol
IC50: 0.0244 mM for 2,4-dibromo-6-(3,4,5-tribromo-1H-pyrrol-2-yl)phenol (pH not specified in the publication, 25°C); 0.0472 mM for 2,4-dichloro-6-(3,4,5-tribromo-1H-pyrrol-2-yl)phenol (pH not specified in the publication, 25°C); 0.0919 mM for 2,3,4-tribromo-5-(3,5-dibromo-2-methoxyphenyl)-1H-pyrrole (pH not specified in the publication, 25°C); 0.1254 mM for 2,4-dibromo-6-(3,4,5-tribromo-1-methyl-1H-pyrrol-2-yl)phenol (pH not specified in the publication, 25°C); 0.1263 mM for 2,4-dichloro-6-(3,4,5-trichloro-1H-pyrrol-2-yl)phenol (pH not specified in the publication, 25°C); 0.1822 mM for 2-(3,4,5-tribromo-1-methyl-1H-pyrrol-2-yl)phenol (pH not specified in the publication, 25°C); 0.2745 mM for 2,3,4-trichloro-5-(3,5-dichloro-2-methoxyphenyl)-1H-pyrrole (pH not specified in the publication, 25°C)
Crystal structure: hanging drop vapor diffusion method
Cloning: His-tagged motor domain construct comprising amino acids 1-761
Purification: immobilized metal ion affinity chromatography (Ni2+)
Names used: myosin 2; myosin 2 motor domain; myosin ATPase

Ahmad, R.; Hasnain, A. Ultrasonication of chicken natural actomyosin: effect on ATPase activity, turbidity and SDS-PAGE profiles at different protein concentrations (2013), Am. J. Biochem. Mol. Biol., 3, 240-247.
Organisms: Gallus gallus
Inhibitors (-): Ca2+-dependent ATPase activity and enzyme protein content in muscle are reduced by ultrasonication for 10 min at 20 mHz with 0.5-1.8 mg/ml protein, e.g. loss of 47% Ca2+-dependent enzyme activity of chicken natural actomyosin at 0.5 mg/ml protein
Function: Ca2+-dependent ATPase activity and enzyme protein content in muscle are reduced by ultrasonication for 10 min at 20 mHz with 0.5-1.8 mg/ml protein, e.g. loss of 47% Ca2+-dependent enzyme activity of chicken natural actomyosin at 0.5 mg/ml protein. Unlike myofibrils, actomyosin is a model where interactions and substructural changes of constituent polypeptides can be investigated without interference of endogenous muscle proteases
Source tissue: skeletal muscle (breast, pectoralis major)
Names used: natural actomyosin

Sato, M.K.; Ishihara, T.; Tanaka, H.; Ishijima, A.; Inoue, Y. Velocity-dependent actomyosin ATPase cycle revealed by in vitro motility assay with kinetic analysis (2012), Biophys. J., 103, 711-718.
Organisms: Oryctolagus cuniculus
Natural substrates and products: ATP + H2O + myosin bound to actin filament at position n -> ADP + phosphate + myosin bound to actin filament at position n+1
Metals and ions: Mg2+ (required)
KM: kinetic parameters of the actomyosin interaction and actomyosin ATPase cycle by measurement techniques using small numbers of molecules instead of single-molecule measurement techniques, kinetic modeling, overview
Function: physiological function (the actomyosin interaction plays a key role in a number of cellular functions. Mechanism of the actomyosin contractile system)
Source tissue: skeletal muscle
Names used: actomyosin ATPase

Kiani, F.A.; Fischer, S. Advances in quantum simulations of ATPase catalysis in the myosin motor (2015), Curr. Opin. Struct. Biol., 31, 115-123.
Organisms: Dictyostelium discoideum
Protein: mhcA (P08799)
Reaction and mechanism: ATP + H2O + myosin bound to actin filament at position n = ADP + phosphate + myosin bound to actin filament at position n+1 (combined quantum/classical mechanics study and catalytic mechanism, detailed overview and analysis)
Natural substrates and products: ATP + H2O + myosin bound to actin filament at position n -> ADP + phosphate + myosin bound to actin filament at position n+1; during its contraction cycle, the myosin motor catalyzes the hydrolysis of ATP
Substrates and products: ATP + H2O + myosin bound to actin filament at position n -> ADP + phosphate + myosin bound to actin filament at position n+1 (ATP binding site of myosin and catalytically active conformation, modeling and analysis of crystal structure, PDB 1VOM)
Metals and ions: Mg2+ (required, Mg2+ coordination sphere, binding structure, overview)
Function: combined quantum/classical mechanics study and catalytic mechanism overview; physiological function (myosin is a linear motor that utilizes the free energy obtained from ATP hydrolysis to drive the coordinated motion of its protein domains during muscle contraction. During its contraction cycle, the myosin motor catalyzes the hydrolysis of ATP, molecular mechanism involving residue Glu459, overview)
Crystal structure: crystal structure analysis, in which myosin II from Dictyostelium discoideum is complexed with Mg2-ADP-vanadate, a transition state analogue, PDB ID 1VOM

Martin, R.; Risacher, C.; Barthel, A.; Jaeger, A.; Schmidt, A.; Richter, S.; Boehl, M.; Preller, M.; Chinthalapudi, K.; Manstein, D.; Gutzeit, H.; Knoelker, H. Silver(I)-catalyzed route to pyrroles: synthesis of halogenated pseudilins as allosteric inhibitors for myosin ATPase and x-ray crystal structures of the protein-inhibitor complexes (2014), Eur. J. Org. Chem., 2014, 4487-4505.
Organisms: Oryctolagus cuniculus
Natural substrates and products: ATP + H2O + myosin bound to actin filament at position n -> ADP + phosphate + myosin bound to actin filament at position n+1
Metals and ions: Mg2+ (required, structure of myosin-2 complex with Mg2+-ADP-metavanadate)
Inhibitors (-): (S)-(-)-blebbistatin; 1-(4-methoxyphenyl)-2-phenyl-1H-pyrrole; 2,3,4-tribromo-5-(2-methoxyphenyl)-1-methyl-1H-pyrrole; 2,3,4-tribromo-5-(3,5-dibromo-2-hydroxyphenyl)-1-methyl-1H-pyrrole; 2,3,4-tribromo-5-(3,5-dibromo-2-methoxyphenyl)-1H-pyrrole; 2,3,4-tribromo-5-(3,5-dichloro-2-hydroxyphenyl)-1H-pyrrole; 2,3,4-tribromo-5-(3,5-dichloro-2-methoxyphenyl)pyrrole; 2,3,4-tribromo-5-(3,5-difluoro-2-hydroxyphenyl)-1H-pyrrole; 2,3,4-tribromo-5-(3,5-difluoro-2-methoxyphenyl)-1H-pyrrole; 2,3,4-trichloro-5-(2-methoxyphenyl)-1H-pyrrole; 2,3,4-trichloro-5-(3,5-dichloro-2-methoxyphenyl)-1H-pyrrole; 2,3,4-triiodo-5-(3,5-dichloro-2-methoxyphenyl)pyrrole; 2,3,4-triiodo-5-(3,5-difluoro-2-methoxyphenyl)-1H-pyrrole; 2,4-dichloro-6-(3,4,5-triiodo-1H-pyrrol-2-yl)phenol; 2,4-difluoro-6-(3,4,5-triiodo-1H-pyrrol-2-yl)phenol; 2-(2-hydroxyphenyl)-1-methyl-1H-pyrrole; 2-(2-hydroxyphenyl)-1H-pyrrole; 2-(2-methoxyphenyl)-1-(p-tolylsulfonyl)-2,3-dihydro-1H-pyrrole; 2-(2-methoxyphenyl)-1-(p-tolylsulfonyl)-2,5-dihydro-1H-pyrrole; 2-(2-methoxyphenyl)-1-methyl-1H-pyrrole; 2-(2-methoxyphenyl)-1H-pyrrole; 2-(3,5-dibromo-2-methoxyphenyl)-1-(p-tolylsulfonyl)-2,3-dihydro-1H-pyrrole; 2-(3,5-dibromo-2-methoxyphenyl)-1-(p-tolylsulfonyl)-2,5-dihydro-1H-pyrrole; 2-(3,5-dibromo-2-methoxyphenyl)-1H-pyrrole; 2-(3,5-dichloro-2-methoxyphenyl)-1-(p-tolylsulfonyl)-2,3-dihydro-1H-pyrrole; 2-(3,5-dichloro-2-methoxyphenyl)-1-(p-tolylsulfonyl)-2,5-dihydro-1H-pyrrole; 2-(3,5-dichloro-2-methoxyphenyl)-1H-pyrrole; 2-(3,5-difluoro-2-methoxyphenyl)-1-(4-methylbenzene-1-sulfonyl)-2,5-dihydro-1H-pyrrole; 2-(3,5-difluoro-2-methoxyphenyl)-1-(p-tolylsulfonyl)-2,3-dihydro-1H-pyrrole; 2-(3,5-difluoro-2-methoxyphenyl)-1H-pyrrole; 2-Methoxybenzaldehyde; 3,5-dibromo-2-methoxybenzaldehyde; 3,5-dichloro-2-methoxybenzaldehyde; 3,5-difluoro-2-methoxybenzaldehyde; 4-methoxy-N-[1-phenyl-4-(trimethylsilyl)but-3-yn-1-yl]aniline; pentahalogenated 2-arylpyrrole-type alkaloids pentabromopseudilin and pentachloropseudilin represent a class of isoform-specific allosteric inhibitors of myosin ATPase. Application of the silver(I)-catalyzed cycloisomerization of N-(homopropargyl)toluene-sulfonamides to the total syntheses of the natural products and several non-natural analogues. Inhibitory effect of pentahalogenated pseudilins on myosin ATPase activity, overview; N-(2-methoxybenzylidene)-4-methylbenzenesulfonamide; N-(3,5-dibromo-2-methoxybenzylidene)-4-methylbenzenesulfonamide; N-(3,5-dichloro-2-methoxybenzylidene)-4-methylbenzenesulfonamide; N-(3,5-difluoro-2-methoxybenzylidene)-4-methylbenzenesulfonamide; N-benzyl-p-toluenesulfonamide; N-[1-(2-methoxyphenyl)-4-(trimethylsilyl)but-3-ynyl]-4-methylbenzenesulfonamide; N-[1-(2-methoxyphenyl)-but-3-ynyl]-4-methylbenzenesulfonamide; N-[1-(2-methoxyphenyl)buta-2,3-dienyl]-4-methylbenzenesulfonamide; N-[1-(3,5-dibromo-2-methoxyphenyl)-2-(trimethylsilyl)buta-2,3-dienyl]-4-methylbenzenesulfonamide; N-[1-(3,5-dibromo-2-methoxyphenyl)-4-(trimethylsilyl)but-3-ynyl]-4-methylbenzenesulfonamide; N-[1-(3,5-dibromo-2-methoxyphenyl)-but-3-ynyl]-4-methylbenzenesulfonamide; N-[1-(3,5-dibromo-2-methoxyphenyl)buta-2,3-dienyl]-4-methylbenzenesulfonamide; N-[1-(3,5-dichloro-2-methoxyphenyl)-2-(trimethylsilyl)buta-2,3-dienyl]-4-methylbenzenesulfonamide; N-[1-(3,5-dichloro-2-methoxyphenyl)-4-(trimethylsilyl)but-3-ynyl]-4-methylbenzenesulfonamide; N-[1-(3,5-dichloro-2-methoxyphenyl)-but-3-ynyl]-4-methylbenzenesulfonamide; N-[1-(3,5-dichloro-2-methoxyphenyl)buta-2,3-dienyl]-4-methylbenzenesulfonamide; N-[1-(3,5-difluoro-2-methoxyphenyl)-2-(trimethylsilyl)buta-2,3-dienyl]-4-methylbenzenesulfonamide; N-[1-(3,5-difluoro-2-methoxyphenyl)-4-(trimethylsilyl)but-3-ynyl]-4-methylbenzenesulfonamide; N-[1-(3,5-difluoro-2-methoxyphenyl)-but-3-ynyl]-4-methylbenzenesulfonamide; N-[1-(3,5-difluoro-2-methoxyphenyl)buta-2,3-dien-1-yl]-4-methylbenzene-1-sulfonamide; N-[1-(methoxyphenyl)-2-(trimethylsilyl)-buta-2,3-dienyl]-4-methylbenzenesulfonamide; pentabromopseudilin; pentachloropseudilin
Source tissue: skeletal muscle
pH optimum: 7.5 (assay at)
Temperature optimum: 37 °C (assay at)
Crystal structure: X-ray crystallographic analysis of the Dictyostelium discoideum myosin-2 motor domain complexes with magnesium(II)-ADP-metavanadate and the three pseudilin inhibitors pentabromopseudilin, pentachloropseudilin, and tribromodichloropseudilin, PDB IDs 2JJ9, 1VOM, and 2XO8
Names used: myosin-2 ATPase